Category: class a rhodopsin
Organism: Homo sapiens
Source: GPCRdb, functional category of intercellular communication
Parent category: receptor

Members (287):
ACKR1, ACKR2, ACKR3, ACKR4, ADORA1, ADORA2A, ADORA2B, ADORA3, ADRA1A, ADRA1B, ADRA1D, ADRA2A, ADRA2B, ADRA2C, ADRB1, ADRB2, ADRB3, AGTR1, AGTR2, APLNR, AVPR1A, AVPR1B, AVPR2, BDKRB1, BDKRB2, BRS3, C3AR1, C5AR1, C5AR2, CCKAR, CCKBR, CCR1, CCR10, CCR2, CCR3, CCR4, CCR5, CCR6, CCR7, CCR8, CCR9, CCRL2, CHRM1, CHRM2, CHRM3, CHRM4, CHRM5, CMKLR1, CMKLR2, CNR1
CNR2, CX3CR1, CXCR1, CXCR2, CXCR3, CXCR4, CXCR5, CXCR6, CYSLTR1, CYSLTR2, DRD1, DRD2, DRD3, DRD4, DRD5, EDNRA, EDNRB, F2R, F2RL1, F2RL2, F2RL3, FFAR1, FFAR2, FFAR3, FFAR4, FPR1, FPR2, FPR3, FSHR, GALR1, GALR2, GALR3, GHSR, GNRHR, GPBAR1, GPER1, GPR101, GPR119, GPR12, GPR132, GPR135, GPR139, GPR141, GPR142, GPR146, GPR148, GPR149, GPR15, GPR150, GPR151
GPR152, GPR153, GPR160, GPR161, GPR162, GPR17, GPR171, GPR173, GPR174, GPR176, GPR18, GPR182, GPR183, GPR19, GPR20, GPR21, GPR22, GPR25, GPR26, GPR27, GPR3, GPR31, GPR32, GPR33, GPR34, GPR35, GPR37, GPR37L1, GPR39, GPR4, GPR42, GPR45, GPR50, GPR52, GPR55, GPR6, GPR61, GPR62, GPR63, GPR65, GPR68, GPR75, GPR78, GPR82, GPR83, GPR84, GPR85, GPR87, GPR88, GRPR
HCAR1, HCAR2, HCAR3, HCRTR1, HCRTR2, HRH1, HRH2, HRH3, HRH4, HTR1A, HTR1B, HTR1D, HTR1E, HTR1F, HTR2A, HTR2B, HTR2C, HTR4, HTR5A, HTR6, HTR7, KISS1R, LGR4, LGR5, LGR6, LHCGR, LPAR1, LPAR2, LPAR3, LPAR4, LPAR5, LPAR6, LTB4R, LTB4R2, MAS1, MAS1L, MC1R, MC2R, MC3R, MC4R, MC5R, MCHR1, MCHR2, MLNR, MRGPRD, MRGPRE, MRGPRF, MRGPRG, MRGPRX1, MRGPRX2
MRGPRX3, MRGPRX4, MTNR1A, MTNR1B, NMBR, NMUR1, NMUR2, NPBWR1, NPBWR2, NPFFR1, NPFFR2, NPSR1, NPY1R, NPY2R, NPY4R, NPY5R, NPY6R, NTSR1, NTSR2, OPN1LW, OPN1MW, OPN1SW, OPN3, OPN4, OPN5, OPRD1, OPRK1, OPRL1, OPRM1, OXER1, OXGR1, OXTR, P2RY1, P2RY10, P2RY11, P2RY12, P2RY13, P2RY14, P2RY2, P2RY4, P2RY6, P2RY8, PRLHR, PROKR1, PROKR2, PTAFR, PTGDR, PTGDR2, PTGER1, PTGER2
PTGER3, PTGER4, PTGFR, PTGIR, QRFPR, RHO, RRH, RXFP1, RXFP2, RXFP3, RXFP4, S1PR1, S1PR2, S1PR3, S1PR4, S1PR5, SSTR1, SSTR2, SSTR3, SSTR4, SSTR5, SUCNR1, TAAR1, TAAR2, TAAR3P, TAAR5, TAAR6, TAAR8, TAAR9, TACR1, TACR2, TACR3, TBXA2R, TRHR, TSHR, UTS2R, XCR1